2-pentenal
Rattus norvegicus, Comparative Toxicogenomics Database, MeSH C064599

Interactions in context:
- [PTGR1 protein co-treated with NADP] affects the reduction of 2-pentenal (PMID 11524419)
